VEGFR3 signaling in lymphatic endothelium
Source: NCI Pathway Interaction Database, through Pathway Commons. Organism: Homo sapiens.
The pairs below are inferred automatically from reactions and complexes. Any citations are for those, not for the pair itself.

Network:
Ca ++ affects MAPK1, MAPK3 [PMID 1330321, 7898932, 7992057, 8223433, 8226933, 8248196 and 72 more]; PRRT2 [PMID 11532940].
GTP affects MAPK1, MAPK3 [PMID 1330321, 7898932, 7992057, 8223433, 8226933, 8248196 and 68 more]; PIK3CA [PMID 1375946, 1381348, 1655887, 1718989, 7499247, 7509794 and 56 more]; PIK3R1 [PMID 1375946, 1381348, 1655887, 1718989, 7499247, 7509794 and 62 more].
17beta-estradiol affects AKT1 [PMID 11029403, 11044445, 11438544, 11532940, 12431978, 15569929 and 22 more].
sphingosine 1-phosphate affects MAPK1, MAPK3 [PMID 1330321, 7898932, 7992057, 8223433, 8226933, 8248196 and 71 more].
CRK changes the state of MAP2K4 [PMID 7600582, 7992057, 8910292, 9305638, 9889102, 10385525 and 8 more].
Each of FLT4, VEGFC, VEGFD changes the state of GRB2, SOS1 [PMID 7675451, 8662748, 9927207]; MAP2K4 [PMID 16076871]; PIK3CA, PIK3R1 [PMID 1375946, 1381348, 1718989, 7499247, 7513258, 8383963 and 27 more]; PRRT2 [PMID 11532940].
GRB2 changes the state of AKT1 [PMID 1372019, 1374684, 1381348, 1652056, 2466336, 2833705 and 198 more]; PIK3CA [PMID 1375946, 1381348, 1652056, 1718989, 7499247, 7513258 and 62 more]; PIK3R1 [PMID 1375946, 1381348, 1718989, 7499247, 7513258, 8383963 and 35 more]; PRRT2 [PMID 10342794, 11532940, 12640123].
PIK3CA changes the state of AKT1 [PMID 1374684, 1381348, 1652056, 2466336, 2833705, 7543144 and 701 more].
PIK3R1 changes the state of AKT1 [PMID 1372019, 1374684, 1381348, 1652056, 2466336, 2833705 and 1447 more].
RPS6KA1 changes the state of CREB1 [PMID 1545823, 2052361, 2573431, 7551568, 7608156, 7798217 and 143 more].
SHC1 changes the state of AKT1 [PMID 1374684, 1381348, 1652056, 2466336, 2833705, 7543144 and 184 more]; PIK3CA [PMID 1375946, 1381348, 1652056, 1718989, 7499247, 7508938 and 67 more]; PIK3R1 [PMID 1375946, 1381348, 1718989, 7499247, 7508938, 7513258 and 39 more].
SOS1 changes the state of AKT1 [PMID 1374684, 1381348, 1652056, 2466336, 2833705, 7543144 and 193 more]; PIK3CA [PMID 1375946, 1381348, 1652056, 1718989, 7499247, 7513258 and 55 more]; PIK3R1 [PMID 1375946, 1381348, 1718989, 7499247, 7513258, 8383963 and 27 more].
Each of FLT4, VEGFC, VEGFD controls phosphorylation of SHC1 [PMID 7675451, 8662748, 9927207].
GRB2 controls phosphorylation of MAPK1, MAPK3 [PMID 1330321, 7898932, 7992057, 8223433, 8226933, 8248196 and 72 more].
MAPK1 controls phosphorylation of CREB1 [PMID 11335727, 11532940, 15263086, 15466214, 18063805]; RPS6KA1 [PMID 8387505, 9430688, 11335727, 11532940, 11544482, 12832467 and 27 more].
MAPK3 controls phosphorylation of CREB1 [PMID 11335727, 11532940, 15263086, 15466214, 18063805]; RPS6KA1 [PMID 8387505, 9430688, 11335727, 11532940, 11544482, 11583116 and 81 more].
PIK3CA controls phosphorylation of AKT1 [PMID 8524413, 8617294, 8978681, 9065430, 9108028, 9109420 and 540 more].
PIK3R1 controls phosphorylation of AKT1 [PMID 8524413, 8617294, 8978681, 9065430, 9108028, 9109420 and 1285 more].
Each of PRRT2, SHC1, SOS1 controls phosphorylation of MAPK1, MAPK3 [PMID 1330321, 7898932, 7992057, 8223433, 8226933, 8248196 and 68 more].
RPS6KA1 controls phosphorylation of CREB1 [PMID 1545823, 2052361, 2573431, 7551568, 7608156, 7798217 and 142 more].
Found in complexes with one another: COL1A1, COL1A2, FLT4, ITGA1, ITGB1, VEGFD [PMID 1916105, 8387021, 10464311, 12297042, 14681455, 15590642 and 3 more].
Found in complexes with one another: FLT4, FN1, ITGA4, ITGB1, VEGFD [PMID 3546305, 8757325, 10229664, 10623819, 10684262, 11980922 and 7 more].
Found in complexes with one another: COL1A1, COL1A2, FLT4, ITGA2, ITGB1, VEGFD [PMID 3546305, 8387021, 9281592, 10397731, 12297042, 14681455 and 1 more].
Found in complexes with one another: FLT4, FN1, ITGA5, ITGB1, VEGFD [PMID 3546305, 9914169, 10684262, 12297042, 12682293, 12902636 and 3 more].
Found in complexes with one another: CRK, FLT4, VEGFC.
Found in complexes with one another: CRK, VEGFD.
Found in complexes with one another: GRB2, SHC1, SOS1 [PMID 7556090, 8112292, 9489702, 9716598, 11071869, 11377828 and 7 more].
Found in complexes with one another: PIK3CA, PIK3R1 [PMID 10372961, 10508235, 11114738, 13678960, 14681455, 15689573 and 7 more].

Genes (24): AKT1, COL1A1, COL1A2, CREB1, CRK, FLT4, FN1, GRB2, ITGA1, ITGA2, ITGA4, ITGA5, ITGB1, MAP2K4, MAPK1, MAPK3, PIK3CA, PIK3R1, PRRT2, RPS6KA1, SHC1, SOS1, VEGFC, VEGFD
Small molecules (4): 17beta-estradiol; Ca ++; GTP; sphingosine 1-phosphate